Tyrobp: innate immunity interactions
Curated in InnateDB. Organism: Mus musculus.

- Klrk1, Hcst, Tyrobp forms a complex (complex assembly). anti bait coimmunoprecipitation, natural killer cell, PMID 12426565